quercetin gentiotetraside biosynthesis

Source: MetaCyc pathway diagram

Identifier: PWY-7137

Processes:
1. quercetin + UDP-α-D-glucose => UDP + H+ + quercetin-3-glucoside
   catalysed by: flavonol 3-O-glucosyltransferase (inhibited by UDP); flavonol 3-O-glucosyltransferase; hydroxybenzoate UDP-glucosyltransferase / quercetin UDP-glucosyltransferase; flavonoid 3-O-glucosyltransferase; AT4g01070; quercetin-O-glucosyltransferase; quercetin-3-O-glucosyltransferase; flavonol 3-O-glucosyltransferase (inhibited by Cu2+, N-bromosuccinimide, 5,5'-dithio-bis-2-nitrobenzoate, Zn2+, UDP, 2,4-dinitrobenzenesulfonyl chloride, diethylpyrocarbonate, Fe2+, diacetyl, 1-fluoro-2,4-dinitrobenzene, tetranitromethane)
2. UDP-α-D-glucose + quercetin-3-glucoside => UDP + quercetin-3-gentiobioside
   catalysed by: curcumin glucoside 1,6-glucosyltransferase (needs or is activated by (-)-methyl jasmonate); flavonoid glucoside 1,6-glucosyltransferase (needs or is activated by (-)-methyl jasmonate)
3. quercetin-3-gentiobioside + UDP-α-D-glucose => quercetin-3-gentiotrioside + UDP + H+
   catalysed by: flavonoid glucoside 1,6-glucosyltransferase (needs or is activated by (-)-methyl jasmonate)
4. quercetin-3-gentiotrioside + UDP-α-D-glucose => quercetin-3-gentiotetraside + H+ + UDP
   catalysed by: flavonoid glucoside 1,6-glucosyltransferase (needs or is activated by (-)-methyl jasmonate)
